Organism: Staphylococcus aureus (strain MW2)

Member: NAD-independent protein lysine deacetylase, gene acuC (MW1678), UniProt Q8NW34, EC 3.5.1.-
  N(6)-acetyl-L-lysyl-[protein] + H2O = L-lysyl-[protein] + acetate [RHEA:58108]
  Function: NAD-independent deacetylase that removes acetylation from the Lys residue of inactivated acetyl-CoA synthetase AcsA and restore its activity (By similarity). Deacetylation of AcsA is probably conducted in conjunction with the NAD-dependent protein deacetylase SrtN to fully restore its activity and release free acetate (By similarity). Plays a role in growth with acetoin or butanediol carbon source (By similarity). Required for efficient growth under low-acetate conditions (By similarity).

Pathway: acetoin degradation (ketone degradation) in Staphylococcus aureus (strain MW2).
